Protoheme biosynthesis in Rhodopseudomonas palustris (strain TIE-1)

Class: Porphyrin-containing compound metabolism

Sub-pathway: protoheme from protoporphyrin-IX
Step 1 of 1: Ferrochelatase, gene hemH (Rpal_0943), UniProt B3QF66, EC 4.98.1.1
  heme b + 2 H(+) = protoporphyrin IX + Fe(2+) [RHEA:22584]
  Location: Cytoplasm
  Evidence for the pathway: by sequence model
